# Cytochrome b (gene cytb, UniProt C1K0I0, BMDBP01564)

Organism: Bos taurus
Type: enzyme
General function: Energy production and conversion

## Associated metabolites
Iron; Heme